A compound

Properties
- Formula: C2HCl3O2
- Exact mass: 161.9042
- Mol weight: 163.38

Reactions
- Chloral hydrate + NAD+ <=> this compound + NADH + H+ (R07104, EC 1.2.1.5)
- Trichloroethanol + 2 NADPH + 2 Oxygen + 2 H+ <=> this compound + 2 NADP+ + 3 H2O (R07107, EC 1.14.14.-)
- this compound <=> Dichloroacetate (R07123)
- Chloral <=> this compound (R09150, EC 1.1.-.-)
- this compound + 2 H2O <=> Oxalate + 3 Hydrochloric acid (R09157, EC 3.8.1.-)
- this compound <=> CO2 (R09158)

Pathways
- Chloroalkane and chloroalkene degradation (map00625)
- Metabolism of xenobiotics by cytochrome P450 (map00980)
- Microbial metabolism in diverse environments (map01120)
- Chemical carcinogenesis - receptor activation (map05207)

Classification
- Pesticides > Pesticides > Herbicides > Others

The compound described above: Trichloroacetate
KEGG compound C11150
Also called: Trichloroacetic acid; TCA

Comment
- Same as: D08633

Cross-references
- CAS: 76-03-9
- PubChem: 13332
- ChEBI: 30956
- NIKKAJI: J2.400G
